6 reactions in ModelSEED biochemistry, ordered through shared intermediates.

1. 2-dehydro-3-deoxy-L-arabinonate => H2O + 2,5-Dioxopentanoate
  2-Dehydro-3-deoxy-L-arabinonate hydro-lyase, rxn01633; EC 4.2.1.141, 4.2.1.43; dG'0 -8.1 +/- 0.3 kcal/mol (eQuilibrator)
2. H2O + NADP + 2,5-Dioxopentanoate => NADPH + 2-Oxoglutarate + 2 H+
  2,5-dioxopentanoate:NADP+ 5-oxidoreductase, rxn00196; EC 1.2.1.26, 1.2.1.3; dG'0 -9.2 +/- 0.6 kcal/mol (eQuilibrator)
3. NADP + D-ARABINOSE <=> NADPH + H+ + D-Arabinono-1,4-lactone
  RXN-8776.c, rxn25140; EC 1.1.1.117; dG'0 -2.7 +/- 0.5 kcal/mol (eQuilibrator)
4. H2O + D-Arabinono-1,4-lactone => H+ + D-Arabinonate
  D-Arabinono-1,4-lactone lactonohydrolase, rxn01959; EC 3.1.1.30; dG'0 -5.9 +/- 0.6 kcal/mol (eQuilibrator)
5. D-arabinofuranose <=> D-Arabinose
  unnamed reaction, rxn45810; dG'0 -0.7 +/- 0.1 kcal/mol (openTECR)
6. NADP + D-arabinofuranose <=> NADPH + H+ + D-Arabinono-1,4-lactone
  D-arabinose 1-dehydrogenase [NADP+], rxn46027; dG'0 -2.2 +/- 0.5 kcal/mol (eQuilibrator)

Name of this MetaCyc pathway: D-arabinose degradation III
Classes: D-arabinose Degradation; Sugar Alcohol Degradation; Sugar Degradation; Sugar Derivative Degradation; Carbohydrate Degradation; Secondary Metabolite Degradation; Degradation/Utilization/Assimilation
Contained in: superpathway of pentose and pentitol degradation